Pathway figure: Cytotoxic effect of flavonoids resulted from nuclear factor erythroid 2 (Nerf-2), Ak strain transforming (Akt), and nuclear factor kappa B (NFƙB) pathways
Paper: Flavonoids: A treasure house of prospective pharmacological potentials. Hasin Hasnat, et al. Heliyon. 2024 Mar 30;10(6). PMC10944245, F10
Candidate Homo sapiens genes, from OCR of the figure and alias matching: KEAP1, PTEN, PDK1, MYD88

Caption: Cytotoxic effect of flavonoids resulted from nuclear factor erythroid 2 (Nerf-2), Ak strain transforming (Akt), and nuclear factor kappa B (NFƙB) pathways. Flavonoids interfere with Nrf-2 signaling pathway to arrest tumor cell growth, increase immune response by elevating nuclear translocation of nuclear factor kappa B (NFƙB) and reduce cell survival by decreasing Akt phosphorylation; cyclooxygenase-2 (COX-2)
